Transcriptomic data shows immunometabolic effects of vitamin D
Pathway analysis of transcriptomic data shows immunometabolic effects of vitamin D. Amadeo Muñoz Garcia, et al. J Mol Endocrinol. ;60(2):95-108. PMC5850959, F6

Visualization of changes in gene expression after 1,25(OH)2D treatment in THP-1 cells, DCs and monocytes. Log2 fold changes are shown as a gradient from blue (downregulated) to red (upregulated) over white (unchanged). Adjusted p-values < 0.05 are shown in green.

Possible Homo sapiens genes, matched automatically to the figure's text: CS, ACO2, HADH, MDH2, FH, IDH3B, SDHA, SDHB, SDHC, SDHD, OGDH, DLST, SUCLG1, DLD, SUCLG2, IDH3A, IDH3G
